PeptidoglycansubunitofEscherichiacoli (cpd15654) in ModelSEED biochemistry

formula C40H62N8O21, charge -2, mass 990.0

Synonyms: Peptidoglycan subunit of Escherichia coli

BiGG peptido_EC

Formed in:
- Undecaprenyl-diphospho-N-acetylmuramoyl--N-acetylglucosamine-L-ala-D-glu-meso-2-6-diaminopimeloyl-D-ala-D-ala <=> H+ + Bactoprenyl diphosphate + PeptidoglycansubunitofEscherichiacoli (rxn10076)
- Undecaprenyl-diphospho-N-acetylmuramoyl--N-acetylglucosamine-L-ala-D-glu-meso-2-6-diaminopimeloyl-D-ala-D-ala [outside] <=> H+ [inside] + Bactoprenyl diphosphate [outside] + PeptidoglycansubunitofEscherichiacoli [inside] (rxn13740)
Consumed in:
- PeptidoglycansubunitofEscherichiacoli <=> D-Alanine + Peptidoglycan subunit crosslinked (rxn13737)